Tricarboxylic acid cycle in Macrococcoides caseolyticum (strain JCSC5402) (Macrococcus caseolyticus)

Class: Carbohydrate metabolism

Sub-pathway: succinate from succinyl-CoA (ligase route)
Step 1 of 1: Succinate--CoA ligase [ADP-forming] subunit beta, gene sucC (MCCL_0831), UniProt B9EBC7, EC 6.2.1.5
  succinyl-CoA + ADP + phosphate => succinate + ATP + CoA [RHEA:17661]
  succinyl-CoA + GDP + phosphate => GTP + succinate + CoA [RHEA:22120]
  Cofactors: Mg(2+)
  Function: Succinyl-CoA synthetase functions in the citric acid cycle (TCA), coupling the hydrolysis of succinyl-CoA to the synthesis of either ATP or GTP and thus represents the only step of substrate-level phosphorylation in the TCA. The beta subunit provides nucleotide specificity of the enzyme and binds the substrate succinate, while the binding sites for coenzyme A and phosphate are found in the alpha subunit.
  Evidence for the pathway: by sequence model
